Mir504 PMID:26941017
GO-CAM causal activity model. Organism: Mus musculus.
Gene products: Acta2, Ccl2, Cnn1, Egr2, Grb10, Il6, Mir504, Pdgfra, Ptgs2, Tagln, Tsc1

Activities in causal order:
1. activity of Mir504 [direct assay: PMID 26941017]
   is causally upstream of or within, negative effect (-) step 2 (gene expression) [direct assay: PMID 26941017]
2. gene expression
   input: Grb10 [PMID 26941017]; Egr2 [PMID 26941017]; Tsc1 [PMID 26941017]; Pdgfra [PMID 26941017]; Tagln [PMID 26941017]; Acta2 [PMID 26941017]; Cnn1 [PMID 26941017]
3. activity of Mir504 [direct assay: PMID 26941017]
   is causally upstream of or within, positive effect (+) vascular associated smooth muscle cell proliferation [direct assay: PMID 26941017]
4. activity of Mir504 [direct assay: PMID 26941017]
   is causally upstream of or within, positive effect (+) ERK1 and ERK2 cascade [direct assay: PMID 26941017]
5. activity of Mir504 [direct assay, mutant phenotype: PMID 26941017]
   part of: miRNA-mediated post-transcriptional gene silencing (input Grb10; input Egr2) [PMID 26941017]
6. activity of Grb10 [mutant phenotype: PMID 26941017]
   is causally upstream of or within, negative effect (-) step 7 (gene expression) [mutant phenotype: PMID 26941017]
7. gene expression
   input: Il6 [PMID 26941017]; Ccl2 [PMID 26941017]
8. activity of Egr2 [mutant phenotype: PMID 26941017]
   is causally upstream of or within, negative effect (-) step 9 (gene expression) [mutant phenotype: PMID 26941017]
9. gene expression
   input: Il6 [PMID 26941017]; Ccl2 [PMID 26941017]; Ptgs2 [PMID 26941017]
10. activity of Grb10 [mutant phenotype: PMID 26941017]
   is causally upstream of or within, negative effect (-) ERK1 and ERK2 cascade [mutant phenotype: PMID 26941017]
11. activity of Mir504 [direct assay: PMID 26941017]
   is causally upstream of or within, positive effect (+) vascular associated smooth muscle cell migration [direct assay: PMID 26941017]
12. activity of Grb10 [mutant phenotype: PMID 26941017]
   is causally upstream of or within vascular associated smooth muscle cell migration [mutant phenotype: PMID 26941017]
Other statements:
- Mir504
- molecular_function
- vascular associated smooth muscle cell proliferation